Relations of Homo sapiens GARS1 in PathBank, through Pathway Commons
The pairs below are inferred automatically from reactions and complexes. Any citations are for those, not for the pair itself.

GARS1 catalyses a step that precedes the step catalysed by ADSL; AK1; AMPD1 [PMID 1429593, 9857047, 12690580]; APRT; ASNS; DARS1; ENPP1; EPRS1; NARS1; PRPS1L1; SEPHS2.